glycolysis I (from glucose 6-phosphate)

Organism: Escherichia coli K-12 MG1655
Source: EcoCyc 27.1

Identifier: GLYCOLYSIS
Synonyms: Embden-Meyerhof pathway; Embden-Meyerhof-Parnas pathway; EMP pathway; glycolysis (plastidic)
Pathway class: Glycolysis
Part of: superpathway of glycolysis, pyruvate dehydrogenase, TCA, and glyoxylate bypass; superpathway of glycolysis and the Entner-Doudoroff pathway
Linked pathways: D-glucopyranose 6-phosphate -> pentose phosphate pathway; β-D-fructofuranose 6-phosphate -> D-fructofuranose PTS permease; phosphoenolpyruvate -> mixed acid fermentation
Evidence: experimental
References: PMID 28128209

Summary:
General Background

Glycolysis, which was first studied as a pathway for the utilization of glucose, is one of the components of central metabolism, the other two being the pentose phosphate pathway and the TCA cycle I (prokaryotic). As such, its functioning is essential under all conditions of growth because it produces six (β-D-glucose 6-phosphate, β-D-fructofuranose 6-phosphate, glycerone phosphate, 3-phospho-D-glycerate, phosphoenolpyruvate, and pyruvate) of the 13 precursor metabolites that are the starting materials for the biosynthesis of building blocks for macromolecules and other needed small molecules. Glycolysis can be found, if at least in part, in all organisms.

Glycolysis has evolved as a catabolic anaerobic pathway that fulfills two essential functions:

 i) it oxidizes hexoses to generate ATP, reductants and pyruvate, and

ii) it is an amphibolic pathway (pathway that involves both catabolism and anabolism) because it can reversibly produce hexoses from various low-molecular weight molecules.

Because various degradation pathways feed into glycolysis at many different points, glycolysis or portions of it run in the forward or reverse direction, depending on the carbon source being utilized, in order to satisfy the cell's need for precursor metabolites. This switching of direction is possible because all but two of the enzymatic reactions comprising glycolysis are reversible, and the conversions catalyzed by the two exceptions are rendered functionally reversible by other enzymes (fructose-1,6-bisphosphatase 1 and phosphoenolpyruvate synthetase) that catalyze different irreversible reactions flowing in the opposite direction.

About This Pathway

This pathway diagram describes the well characterized glycolysis pathway of the bacterium Escherichia coli growing with D-glucose as a source of carbon and energy. Glucose enters the cell via a phosphotransferase system (EC 2.7.1.199), and the first intracellular species, therefore, is D-glucopyranose 6-phosphate.

E. coli does constitutively produce glucokinase (the intracellular enzyme that converts glucose to glucose-6-phosphate) but it is not needed for the utilization of either exogenous or endogenous glucose [PMID 9023215]. Under anabolic stress conditions, it may be required to supplement levels of glucose 6-phosphate [PMID 7786044].

For reviews, please see:

Romeo, T. and J. L. Snoep, module 3.5.1.

Fraenkel, D. G. Glycolysis. Escherichia coli and Salmonella, 2nd edition, Vol I, 189-198.

Reaction steps:
1. an [HPr protein]-Nπ-phospho-L-histidine [in] + D-glucopyranose [out] => D-glucopyranose 6-phosphate [in] + an [HPr]-L-histidine [in] (EC 2.7.1.199; TRANS-RXN-157; location: inner membrane (sensu Gram-negative Bacteria))
   enzyme: D-glucopyranose PTS permease, encoded by manX (b1817) + manY (b1818) + manZ (b1819); evidence: experimental, PMID 5545083, 1097393
   enzyme: glucose-specific PTS enzyme II, encoded by crr (b2417) + ptsG (b1101); evidence: experimental, PMID 8089109, 1097393
   enzyme: transport and phosphorylation of D-glucose, encoded by bglF (b3722); evidence: experimental, PMID 2199437
2. α-D-glucose 6-phosphate <=> β-D-fructofuranose 6-phosphate (EC 5.3.1.9; PGLUCISOM-RXN)
   enzyme: glucose-6-phosphate isomerase, encoded by pgi (b4025); inhibited by D-gluconate 6-phosphate, phosphoenolpyruvate (competitive); Km β-D-fructofuranose 6-phosphate 200 µM, β-D-fructofuranose 6-phosphate 78 µM, α-D-glucose 6-phosphate 1018 µM; evidence: experimental, PMID 5328748, 1097391, 368027, 17239859, 17307338, 7004378. Note: The equilibrium constant for the reaction is 0.30 [PMID 17239859].  The data from [PMID 7004378] are for E. coli K 10.  Early work suggested that low cellular pH inhibits the phosphoglucose isomerase reaction [PMID 14249126].
   enzyme: glucose-6-phosphate isomerase, encoded by kduI (b2843); evidence: experimental, PMID 32179131. Note: The equilibrium constant ([F6P]eq/[G6P]eq) is 0.32 [PMID 32179131].
3. β-D-fructofuranose 6-phosphate + ATP => H+ + ADP + fructose 1,6-bisphosphate (EC 2.7.1.11; 6PFRUCTPHOS-RXN)
   enzyme: 6-phosphofructokinase, encoded by pfkA (b3916); cofactors: Mg2+; activated by β-D-fructofuranose 6-phosphate, GDP (allosteric), ADP (allosteric); inhibited by phosphoenolpyruvate (allosteric); Km β-D-fructofuranose 6-phosphate 30 µM, ATP 60 µM; evidence: experimental, PMID 4344916, 4268865, 123852, 4229913, 149128, 1828369, 1832014, 122902, 70226. Note: Catalytic properties of phosphofructokinase were initially studied using the enzyme from E. coli B, e.g. by [PMID 14275132].  The enzyme is able to catalyze the reverse reaction, synthesis of ATP, in vitro, but not in vivo [PMID 149128, 1304907].
   enzyme: 6-phosphofructokinase, encoded by pfkB (b1723); cofactors: Mg2+; activated by PTSH-MONOMER (allosteric); inhibited by GTP, ATP (allosteric), K+, citrate, fructose 1,6-bisphosphate (competitive), phosphoenolpyruvate, phosphate; Km β-D-fructofuranose 6-phosphate 13 µM, ATP 20 µM, fructose 1,6-bisphosphate 140 µM; evidence: experimental, PMID 149128, 70226, 4268865, 18501195, 20887711, 21147773, 23823238, 28634232, 29307493. Note: The reverse reaction proceeds at ~1% of the rate of the forward reaction and is sensitive to inhibition by ATP [PMID 149128]. A graphical method has been developed for direct determination of the inhibition constants and the reaction rate constant of substrate inhibition. The method is applicable to both complete and partial types of substrate inhibition and was validated using ATP inhibition of E. coli Pfk-2 [PMID 26120509].  Mn2+ can substitute for Mg2+ as the divalent metal cofactor [PMID 20887711].  In the presence of unphosphorylated HPr, the Khalf for fructose-6-phosphate is decreased from 0.49 to 0.08 [PMID 28634232].
4. fructose 1,6-bisphosphate <=> glycerone phosphate + D-glyceraldehyde 3-phosphate (EC 4.1.2.13; F16ALDOLASE-RXN)
   enzyme: fructose-bisphosphate aldolase, encoded by fbaB (b2097); activated by citrate, 2-oxoglutarate, sn-glycerol 3-phosphate, phosphoenolpyruvate; inhibited by borohydride (irreversible), borohydride, glycerone phosphate; Km fructose 1,6-bisphosphate 20 µM; kcat fructose 1,6-bisphosphate 0.216667 /s; evidence: experimental, PMID 9531482. Note: Reduction by borohydride in the presence of fructose 1,6-bisphosphate or dihydroxyacetone phosphate irreversibly inhibits the enzyme. EDTA is not a inhibitor. Activation by several compounds tested was strongly pH-dependent. Fructose 1-phosphate is slowly cleaved and is not affected by activator compounds [PMID 348198].  The enzymes described in [PMID 4198624, 348198] refer to E. coli Crookes' strain.
   enzyme: fructose bisphosphate aldolase, encoded by fbaA (b2925); cofactors: Zn2+; activated by K+, ammonium; inhibited by Ni2+, EDTA; Km fructose 1,6-bisphosphate 240 µM; kcat fructose 1,6-bisphosphate 10.3333 /s; evidence: experimental, PMID 6996735, 8436219, 7872790, 8771208. Note: The enzymes described in [PMID 4198624, 417719] were purified from E. coli Crookes' strain.   Activation of the E. coli enzyme by NH4+ or K+ was cited in [PMID 8836102] as a personal communication.
5. glycerone phosphate <=> D-glyceraldehyde 3-phosphate (EC 5.3.1.1; TRIOSEPISOMERIZATION-RXN)
   enzyme: triose-phosphate isomerase, encoded by tpiA (b3919); inhibited by 2-phosphoglycolate (competitive); Km D-glyceraldehyde 3-phosphate 1030 µM; kcat D-glyceraldehyde 3-phosphate 8700 /s, D-glyceraldehyde 3-phosphate 9000 /s; evidence: experimental, PMID 8309937, 25068617, 9442062. Note: S-phenyl-p-toluenethiosulfonate and methyl metanethiosulfonate are not inhibitors of the E. coli enzyme [PMID 8898895].
6. D-glyceraldehyde 3-phosphate + phosphate + NAD+ <=> H+ + 1,3-bisphospho-D-glycerate + NADH (EC 1.2.1.12; GAPOXNPHOSPHN-RXN)
   enzyme: glyceraldehyde-3-phosphate dehydrogenase, encoded by gapA (b1779); activated by arsenate; inhibited by iodoacetate; Km D-glyceraldehyde 3-phosphate 890 µM, NAD+ 45 µM, phosphate 530 µM; evidence: experimental, PMID 10190977. Note: The pH optimum was 8.8 in sodium pyrophosphate buffer, and 8.0 in Tris-chloride or triethanolamine-chloride buffer [PMID 4326214]. The enzyme shows esterase activity with p-nitrophenyl acetate as substrate. The esterase activity is inhibited by AMP, ADP and ATP [PMID 4326214].  The enzyme is inhibited by various dihydropyrazine derivatives and the inhibition can be reversed by several sulfhydryl compounds [PMID 20190396].
   follows step 4
7. 1,3-bisphospho-D-glycerate + ADP <=> 3-phospho-D-glycerate + ATP (EC 2.7.2.3; PHOSGLYPHOS-RXN)
   enzyme: phosphoglycerate kinase, encoded by pgk (b2926); cofactors: Mg2+; activated by 3-phospho-D-glycerate, ATP; evidence: experimental, PMID 4932978, 367367. Note: MgATP is the phosphate donor in for 3-phospho-D-glycerate [PMID 367367].
8. 3-phospho-D-glycerate <=> 2-phospho-D-glycerate (EC 5.4.2.11; RXN-15513)
   enzyme: phosphoglycerate mutase, encoded by gpmA (b0755); cofactors: 2,3-diphospho-D-glycerate; inhibited by vanadate, K+, phosphate; Km 2-phospho-D-glycerate 190 µM, 3-phospho-D-glycerate 200 µM; kcat 3-phospho-D-glycerate 330 /s, 2-phospho-D-glycerate 220 /s; evidence: experimental, PMID 10437801, 21187861, 4932978, 22978366. Note: The kcat and Km values in the forward and reverse directions have been measured [PMID 10437801].
9. 2-phospho-D-glycerate <=> phosphoenolpyruvate + H2O (EC 4.2.1.11; 2PGADEHYDRAT-RXN)
   enzyme: enolase, encoded by eno (b2779); cofactors: Mg2+; inhibited by fluoride; Km 2-phospho-D-glycerate 100 µM; evidence: experimental, PMID 11676541. Note: The data from [PMID 4942326] are for the E. coli B enzyme. Fluoride inhibition occurs in the presence of phosphate. EDTA caused an irreversible loss of enolase activity, suggesting destabilization of the enzyme in the absence of Mg2+ [PMID 4942326].
10. H+ + ADP + phosphoenolpyruvate => pyruvate + ATP (EC 2.7.1.40; PEPDEPHOS-RXN)
   enzyme: pyruvate kinase, encoded by pykA (b1854); cofactors: K+, Mg2+; activated by D-ribose 5-phosphate, AMP (allosteric), D-glucose 6-phosphate; inhibited by phosphate (noncompetitive); Km ADP 170 µM, phosphoenolpyruvate 100 µM; evidence: experimental, PMID 4890755, 122902, 193572. Note: The data from [PMID 173700] are for E. coli B.
   enzyme: pyruvate kinase, encoded by pykF (b1676); cofactors: K+, Mg2+; activated by PTSH-MONOMER (allosteric), Ca2+, fructose 1,6-bisphosphate (allosteric); inhibited by ATP, succinyl-CoA, GTP, Ca2+; evidence: experimental, PMID 4588693, 10751408. Note: The enzyme requires both divalent (Mg2+, Mn2+) and monovalent (K+) cations. The 5'-diphosphates of guanosine, inosine, uridine and cytidine can also serve as phospho acceptors [PMID 2379684, 4588693].

Alternative and reverse reactions (not steps of the forward route):
- reverse (gluconeogenic) reaction: fructose 1,6-bisphosphate + H2O => β-D-fructofuranose 6-phosphate + phosphate (EC 3.1.3.11; F16BDEPHOS-RXN; location: periplasmic space (sensu Gram-negative Bacteria), cytosol)
   enzyme: fructose-1,6-bisphosphatase, encoded by glpX (b3925); cofactors: Mn2+; activated by phosphoenolpyruvate; inhibited by phosphate (competitive), Li+, ADP; Km fructose 1,6-bisphosphate 70 µM, fructose 1,6-bisphosphate 35 µM; kcat fructose 1,6-bisphosphate 5.7 /s; evidence: experimental, PMID 10986273, 19073594. Note: Substrate binding shows positive cooperativity, with a Hill coefficient of ~2.0 [PMID 19073594].  In contrast to [PMID 10986273], [PMID 19073594] saw no effect of AMP, ADP, PEP, and glycerol 3-phosphate on enzymatic activity.  The enzyme had low activity toward glucose 1,6-bisphosphate. Non-substrates included ribulose 1,5-bisphosphate, fructose 2,6-bisphosphate, and fructose 1-phosphate. Of several divalent ions tested, only Mn2+ served as cofactor. Activity was stimulated 20% by 20 mM KCl [PMID 19073594].
   enzyme: fructose-1,6-bisphosphatase, encoded by yggF (b2930); cofactors: Mn2+; activated by L-dithiothreitol; inhibited by potassium chloride, Li+, ATP, phosphate; Km fructose 1,6-bisphosphate 100 µM; kcat fructose 1,6-bisphosphate 2.5 /s; evidence: experimental, PMID 19073594. Note: Substrate binding shows positive cooperativity, with a Hill coefficient of ~2.0 [PMID 19073594].  The enzyme had low activity toward glucose 1,6-bisphosphate. Non-substrates included ribulose 1,5-bisphosphate, fructose 2,6-bisphosphate, and fructose 1-phosphate. Of several divalent ions tested, only Mn2+ served as cofactor [PMID 19073594].  Addition of 1 mM dithiothreitol increased the activity 40-50%, whereas 1 mM ATP reduced the activity by 40%. Addition of 1 mM AMP, ADP, PEP, and glycerol 3-phosphate had no significant effect on activity [PMID 19073594].
   enzyme: fructose 1,6-bisphosphatase, encoded by ybhA (b0766); cofactors: Mg2+; Km fructose 1,6-bisphosphate 2400 µM; kcat fructose 1,6-bisphosphate 5.3 /s; evidence: experimental, PMID 16990279, 16889420. Note: The phosphatase and phosphotransferase activities of YbhA toward different sugars and sugar phosphates were demonstrated using enzyme assays and metabolic profiling by capillary electrophoresis-mass spectrometry (CE-MS). Relative to its phosphatase activity, YbhA showed very low phosphotransferase activity as detected by CE-MS assay using glycerol as substrate and inorganic phosphate as donor. Other phosphate donors included the monophosphates AMP, ribose-5-phosphate, and glucose-6-phosphate, whereas nucleotide di- and triphosphates could not act as donor [PMID 16889420].
   enzyme: fructose-1,6-biphosphate phosphatase, encoded by phoA (b0383); evidence: experimental
   enzyme: fructose-1,6-bisphosphatase, encoded by fbp (b4232); cofactors: Mg2+; activated by citrate, sulfate, phosphoenolpyruvate; inhibited by AMP (noncompetitive), β-D-fructose 2,6-bisphosphate (competitive), β-D-glucose 6-phosphate, phosphoenolpyruvate; Km fructose 1,6-bisphosphate 5 µM, fructose 1,6-bisphosphate 15.4 µM; kcat fructose 1,6-bisphosphate 14.6 /s; evidence: experimental, PMID 6312898, 6324777, 11825604, 4302393. Note: The enzyme shows substrate inhibition by fructose1,6-bisphosphate at concentrations above 0.05mM [PMID 6312898].  Values for kinetic parameters were shown to vary with assay protocol [PMID 17314096].
- reverse (gluconeogenic) reaction: H2O + pyruvate + ATP <=> 2 H+ + phosphate + phosphoenolpyruvate + AMP (EC 2.7.9.2; PEPSYNTH-RXN)
   enzyme: phosphoenolpyruvate synthetase, encoded by ppsA (b1702); cofactors: Mg2+; inhibited by p-hydroxymercuribenzoate, phosphoenolpyruvate, oxalate, 2-oxoglutarate, ADP, fluoride, AMP, oxaloacetate; Km phosphate 10400 µM, pyruvate 83 µM, ATP 28 µM; evidence: experimental, PMID 5322808, 4383555, 4383554, 2986676, 4572512, 4572511, 4319237, 4860971. Note: Only the enzyme from E. coli B has been biochemically characterized [PMID 2986676, 5322808, 4383554, 4572511, 4572512, 4319237, 4319238, 16880, 4293109, 4860971]. The sequences of the E. coli B and K-12 enzymes are 99% identical.  The pH optimum in vitro is 8.4 in the PEP forming direction. At pH 6.8 pyruvate is formed [PMID 4293109]. The enzyme utilized 3-fluoropyruvate, but at a much slower rate.
- alternative to step 8: 3-phospho-D-glycerate <=> 2-phospho-D-glycerate (EC 5.4.2.12; 3PGAREARR-RXN)
   enzyme: 2,3-bisphosphoglycerate-independent phosphoglycerate mutase, encoded by gpmM (b3612); cofactors: Mn2+; Km 2-phospho-D-glycerate 97 µM, 3-phospho-D-glycerate 210 µM; evidence: experimental, PMID 4932978, 10437801, 21187861. Note: The kcat and Km values in the forward and reverse directions have been measured [PMID 10437801].

Genes (30): glpX, yggF, ybhA, phoA, fbp, manX, manY, manZ, crr, ptsG, bglF, pgi, kduI, pfkA, pfkB, fbaB, fbaA, tpiA, gapA, pgk, gpmA, gpmM, eno, ppsA, pykA, pykF, yigL, yidA, hxpA, ybiV
